SHCBP1
Organism: Homo sapiens
Identifier: Q8NEM2
Protein name: SHC SH2 domain-binding protein 1

Regulation collected from pathway and interaction resources:
- AURKB (Aurora kinase B) activates SHCBP1 [PhosphoSite, RLIMS-P, SIGNOR, iPTMnet; PMID 23704356]
- Phosphorylation at Ser634 by AURKB [PhosphoSite, RLIMS-P, SIGNOR; PMID 23704356]
- Binding partners, no direction known: SHC1 [HPRD, Lit-BM-17, SPIKE; PMID 10086341, 16189514]; YWHAG [DOMINO, HINT, IntAct, SPIKE; PMID 15324660, 17353931, 33961781, 35271311, 17145710]; ZUP1 [HPRD, SPIKE; PMID 16189514]

Intercellular roles and location: intracellular